sulfamethoxazole hydroxylamine
Homo sapiens, Comparative Toxicogenomics Database, MeSH C059873

Interactions in context:
- [MTARC1 protein co-treated with CYB5B protein co-treated with CYB5R3 protein co-treated with NAD] results in increased reduction of sulfamethoxazole hydroxylamine (PMID 25170804)
- [MTARC2 protein co-treated with CYB5B protein co-treated with CYB5R3 protein co-treated with NAD] results in increased reduction of sulfamethoxazole hydroxylamine (PMID 25170804)
